Organism: Shigella flexneri serotype 5b (strain 8401)

Member: Fructose-1,6-bisphosphatase class 1, gene fbp (SFV_4259), UniProt Q0SXH4, EC 3.1.3.11
  beta-D-fructose 1,6-bisphosphate + H2O = beta-D-fructose 6-phosphate + phosphate [RHEA:11064]
  Cofactors: Mg(2+)
  Location: Cytoplasm
  Evidence for the pathway: by sequence model
Member: Phosphoenolpyruvate carboxykinase (ATP), gene pckA (SFV_3408), UniProt Q0SZR5, EC 4.1.1.49
  oxaloacetate + ATP = phosphoenolpyruvate + ADP + CO2 [RHEA:18617]
  Cofactors: Mn(2+)
  Location: Cytoplasm
  Evidence for the pathway: by sequence model
Member: Glucose-6-phosphate isomerase, gene pgi (SFV_4188), UniProt Q0SXP3, EC 5.3.1.9
  alpha-D-glucose 6-phosphate = beta-D-fructose 6-phosphate [RHEA:11816]
  Location: Cytoplasm
  Function: Catalyzes the reversible isomerization of glucose-6-phosphate to fructose-6-phosphate.
  Evidence for the pathway: by sequence model
Member: Triosephosphate isomerase, gene tpiA (SFV_3575), UniProt Q0SZA9, EC 5.3.1.1
  D-glyceraldehyde 3-phosphate = dihydroxyacetone phosphate [RHEA:18585]
  Location: Cytoplasm
  Evidence for the pathway: by sequence model

Pathway: gluconeogenesis (carbohydrate biosynthesis) in Shigella flexneri serotype 5b (strain 8401).
